GMIP: pathway-derived functional interactions
Reactome functional interaction network. Organism: Homo sapiens.

- GMIP acts on [catalysis] RHOA.